Organism: Desulfovibrio desulfuricans G20
Source: RegPrecise 3
Regulator type: Transcription factor
Size: 9 genes in 1 operons
Method: comparative genomics reconstruction; positions are relative to the first gene's start codon

Regulated operons:
Operon tmcD-tmcC-tmcB-tmcA-Dde_3711-Dde_3712-mtrA-divK-Dde_3715
  Sites: TTCTATACCAAACAGGTATAGTA at -217 (score 6.1); TACTCCACCACTACAGTATAGTT at -149 (score 5.3); ATGTCTACCCAAAAGATAGAGTT at -83 (score 5.8)
  tmcD (Dde_3707): hypothetical protein
  tmcC (Dde_3708): Transmembrane complex, integral membrane protein
  tmcB (Dde_3709): Transmembrane complex, ferredoxin, 2 [4Fe-4S]
  tmcA (Dde_3710): cytochrome c class III
  Dde_3711: hypothetical protein
  Dde_3712: Universal stress protein family
  mtrA (Dde_3713): response regulator receiver protein
  divK (Dde_3714): response regulator receiver protein
  Dde_3715: multi-sensor signal transduction histidine kinase

Regulon: TmcR regulon
Biological process: Energy metabolism
Regulator family: Rrf2
Regulator locus tag: Dde_3719
Regulog: TmcR - Desulfovibrionales
